Pathway figure: Parenteral Nutrition Impairs Lymphotoxin B Receptor Signaling via NF- KB
Paper: Parenteral Nutrition Impairs Lymphotoxin β Receptor Signaling via NF- κB. Jinggang Lan, et al. Ann Surg. ;253(5):996-1003. PMC3079800, F1
Text mining of the figure suggests these Homo sapiens genes: IL16, LTBR, RELB, MADCAM1, CCL19, CCL20, CCL25, IL10
Text mining of the figure suggests these Mus musculus genes: Il16, Ltbr, Relb, Ccl19, Ccl20, Ccl25, Il10

Caption: Two distinct NF-κB activation pathways have been described. The canonical (classical) NF-κB pathway is activated by a large number of stimuli, including tumor necrosis factor (TNF)-α, interleukin(IL)-1β,lipopolysaccharide(LPS), and CD40 ligand(CD40L). These stimuli induce the degradation of IκBα and the nuclear accumulation of mainly p50–RELA (p65) dimer, which regulate the expression of immunoregulatory and anti-apoptotic genes. The non-canonical (alternative) NF-κB pathway is activated by receptors that are involved in lymphoid tissue organogenesis and lymphocyte development, such as Lymphotoxin β receptor(LTβR), which induces processing of p100 to p52 and the nuclear accumulation of p52–RELB dimmers,results in mucosal addressin cellular adhesion molecule-1 (MAdCAM-1), chemokine (C-C motif) ligand 19 (CCL19), CCL20, CCL25, interleukin (IL)-4, IL-10 responses.
